Pathway figure: Core biosynthetic pathway for Amaryllidaceae alkaloids
Paper: The Amaryllidaceae alkaloids: biosynthesis and methods for enzyme discovery. Matthew B. Kilgore, et al. Phytochem Rev. 2016 Jun;15(3):317-337. PMC4914137, F4

Caption: Core biosynthetic pathway for Amaryllidaceae alkaloids. Phenylalanine is converted to trans-cinnamic acid by phenylalanine ammonia lyase (PAL) and then to 4-hydroxycinnamic acid by CYP73A1. 4-hydroxycinnamic acid is potentially converted to 3,4-dihydroxycinnamic acid by CYP98A3 or to 4-hydroxybenzaldehyde and then to 3,4-dihydroxybenzaldehyde potentially by a VpVAN paralogue. Tyrosine is converted to tyramine by tyrosine decarboxylase. 3,4-dihyroxybenzaldehyde and tyramine are condensed to form a Schiff-base that is reduced by an unknown reductase into norbelladine. Norbelladine is methylated by norbelladine 4′-O-methyltransferase (N4OMT) into 4′-O-methylnorbelladine.
